Reaction: N-ethylammelide + chloride = 2-Chloro-4-(N-ethylamino)-6-hydroxy-1,3,5-triazine + H2O
Not balanced or not checked.
Compounds:
- N-ethylammelide (MNXM1103722; chebi:27900), C5H8N4O2, charge 0, SMILES CCNC1=NC(O)=NC(O)=N1
- chloride (MNXM735978; chebi:17996), Cl, charge -1, SMILES [Cl-]
- 2-Chloro-4-(N-ethylamino)-6-hydroxy-1,3,5-triazine (MNXM165872; sabiorkM:27787)
- H2O (WATER; mnx:WATER), H2O, charge 0, SMILES [H]O[H]

The same reaction in each source database:
- SABIO-RK: H2O + 2-Chloro-4-(N-ethylamino)-6-hydroxy-1,3,5-triazine = Cl- + 2,4-Dihydroxy-6-(N'-ethyl)amino-1,3,5-triazine

Names: hydroxydechloroatrazine ethylaminohydrolase
EC numbers: 3.5.4.43 (hydroxydechloroatrazine ethylaminohydrolase)
Source identifiers: SABIO-RK 12490
MetaNetX MNXR141540
